Equation: hypotaurine + pyruvate = 2-sulfinoacetaldehyde + L-alanine
Left side:
- hypotaurine [hypotaurine zwitterion]: CHEBI:57853; formula C2H7NO2S, charge 0; SMILES [NH3+]CCS(=O)[O-]
- pyruvate: CHEBI:15361; formula C3H3O3, charge -1; SMILES CC(=O)C(=O)[O-]
Right side:
- 2-sulfinoacetaldehyde [2-sulfinoacetaldehyde(1−)]: CHEBI:142501; formula C2H3O3S, charge -1; SMILES O=CCS(=O)[O-]
- L-alanine [L-alanine zwitterion]: CHEBI:57972; formula C3H7NO2, charge 0; SMILES C[C@H]([NH3+])C(=O)[O-]
Reaction SMILES (left to right): [NH3+]CCS(=O)[O-].CC(=O)C(=O)[O-]>>[H]C(=O)CS(=O)[O-].C[C@H]([NH3+])C(=O)[O-]
Status: approved, chemically balanced.

Enzymes curated in Swiss-Prot (2 proteins, 2 organisms):
- Bilophila wadsworthia: tpa (Q9APM5; experimental; PMID:11082195)
- Paracoccus denitrificans (strain Pd 1222): hpa/tpa (A1B9Z3; experimental; PMID:23603744)

Literature: PMID:23603744

Enzyme classification: EC 2.6.1.77, taurine--pyruvate aminotransferase
Cross-references: MetaCyc RXN-14907
Rhea entry RHEA:58056.
